Caption: Model of PMn mechanisms of stability and plasticity. PMn spontaneous activity is regulated by a serial interaction between conventional and atypical PKCs (represented by thin arrows). The activity of both PKCs is maintained in an unsaturated state. During the jamming avoidance response, NMDAR activation leads to an influx of Ca2+, biasing the activity of conventional PKC isoforms and ultimately leading to the phosphorylation of target proteins involved in LTFE. The same Ca2+ signal activates the calmodulin/calcineurin pathway, gradually leading to the dephosphorylation of proteins targeted by PKCs and ultimately reducing the PMn firing rate to basal levels. DAG, diacylglycerol.
Paper: Calcium-dependent phosphorylation regulates neuronal stability and plasticity in a highly precise pacemaker nucleus. Andrew A. George, et al. J Neurophysiol. 2011 Jul;106(1):319-331. PMC3129731, F12
Pathway figure: PMn mechanisms of stability and plasticity
